One subsystem of iECED1_1282, a genome-scale metabolic model of Escherichia coli ED1a: 11 reactions and 28 genes.

1. Acetate kinase, EC 2.7.2.15, 2.7.2.1
   Acetate + ATP ⇌ Acetyl phosphate + ADP  (cytosol)
   Genes: tdcD [ECED1_3780] or ackA [ECED1_2760] or purT [ECED1_2054]
   Rhea 11354, 11355; KEGG R00315; MetaNetX MNXR95269

2. Phosphotransacetylase, EC 2.3.1.8
   Acetyl-CoA + Phosphate ⇌ Acetyl phosphate + CoA  (cytosol)
   Genes: pta [ECED1_2761] or eutI [ECED1_2891]
   Rhea 19521, 19523; KEGG R00230; MetaNetX MNXR103319

3. Acetyl-CoA synthetase, EC 6.2.1.1
   Acetate + ATP + CoA → Acetyl-CoA + AMP + Diphosphate  (cytosol)
   Genes: acs [ECED1_4797]
   Rhea 23179, 23178; KEGG R00235; MetaNetX MNXR95413

4. Acetaldehyde dehydrogenase (acetylating), EC 1.2.1.10
   Acetaldehyde + CoA + NAD+ ⇌ Acetyl-CoA + H+ + NADH  (cytosol)
   Genes: mhpF [ECED1_0379] or adhE [ECED1_1392]
   Rhea 23290, 23291; KEGG R00228; MetaNetX MNXR95210

5. Pyruvate synthase
   CoA + 2 Flavodoxin semi oxidized + Pyruvate ⇌ Acetyl-CoA + CO2 + 2 Flavodoxin reduced + H+  (cytosol)
   Genes: (fldA [ECED1_0666] and ydbK [ECED1_1561]) or (fldB [ECED1_3354] and ydbK [ECED1_1561])
   MetaNetX MNXR103064

6. Alcohol dehydrogenase (ethanol), EC 1.1.1.71, 1.1.1.1
   Ethanol + NAD+ ⇌ Acetaldehyde + H+ + NADH  (cytosol)
   Genes: adhP [ECED1_1631] or adhE [ECED1_1392] or frmA [ECED1_0384]
   Rhea 25292, 25290; KEGG R00754; MetaNetX MNXR95725

7. D-lactate dehydrogenase, EC 1.1.1.28
   D-Lactate + NAD+ ⇌ H+ + NADH + Pyruvate  (cytosol)
   Genes: dld [ECED1_2577] or ldhA [ECED1_1564]
   Rhea 16370, 16371; KEGG R00704; MetaNetX MNXR101037

8. Pyruvate formate lyase, EC 2.3.1.54
   CoA + Pyruvate → Acetyl-CoA + Formate  (cytosol)
   Genes: (pflA [ECED1_0929] and tdcE [ECED1_3779]) or (pflD [ECED1_4656] and pflC [ECED1_4657]) or ((pflA [ECED1_0929] and tdcE [ECED1_3779]) and yfiD [ECED1_3010])
   Rhea 11847, 11845; KEGG R00212; MetaNetX MNXR102514

9. Formate-hydrogen lyase
   Formate + H+ → CO2 + Hydrogen  (cytosol)
   Genes: fdhF [ECED1_4812] and (hycG [ECED1_3170] and hycF [ECED1_3171] and hycE [ECED1_3172] and hycD [ECED1_3173] and hycC [ECED1_3174] and hycB [ECED1_3175])
   Rhea 27611, 27610; MetaNetX MNXR99594 Closed in the default model.

10. Pyruvate flavodoxin oxidoreductase, EC 1.2.7.-, 1.2.7.1
   CoA + Flavodoxin (oxidized) - obsolete + H+ + Pyruvate → Acetyl-CoA + CO2 + Flavodoxin (reduced) - obsolete  (cytosol)
   Genes: (fldA [ECED1_0666] and ydbK [ECED1_1561]) or (fldB [ECED1_3354] and ydbK [ECED1_1561])
   KEGG R10866; MetaNetX MNXR102515

11. Oxaloacetate decarboxylase, EC 4.1.1.3, 1.1.1.38, 1.1.1.40
   H+ + Oxaloacetate → CO2 + Pyruvate  (cytosol)
   Genes: eda [ECED1_2055]
   Rhea 15641, 15642; KEGG R00217; MetaNetX MNXR102097

Subsystem: Pyruvate Metabolism